Pathway figure: Schematic diagram depicts the function of MSCs in enhancing the expression of ENaC in ALI induced by LPS
Paper: Mesenchymal stem cell-secreted KGF ameliorates acute lung injury via the Gab1/ERK/NF-κB signaling axis. Shuning Xin, et al. Cell Mol Biol Lett. 2025;30(NA). PMC12243209, F10
Possible Homo sapiens genes, matched automatically to the figure's text: AGTR1, ATM, SLC33A1, PGR-AS1, FGF7, GAB1, PIGU, AGTR2, MSC, SLC25A37, MAPK3, MAPK1, NFKB1, CD40, ARHGEF7, ASCC1, H3P40, RELA, SYT1, GORASP1, WNK1

Caption: The schematic diagram depicts the function of MSCs in enhancing the expression of ENaC in ALI induced by LPS. The accumulation of edema fluid in alveoli was a major characteristic in ALI. MSC-secreted KGF upregulates Gab1 protein expression and inhibits the activation of the ERK/NF-κB signaling pathway, thereby upregulating the ENaC protein level in AT2 cells and alleviating LPS-induced pulmonary edema. ALI, acute lung injury; AT1 cell, alveolar type 1 cell; AT2 cell, alveolar type 2 cell; ENaC, epithelial sodium channel; ERK1/2, extracellular regulated protein kinases1/2; Gab1, growth factor receptor binding 2-associated binding protein 1; IκB, inhibitor κB; KGF, keratinocyte growth factor; MSCs, mesenchymal stem cells; NF-κB, nuclear factor-kappa B
